EC 3.6.4.12: DNA helicase

Reaction catalysed:
- ATP + H2O = ADP + phosphate + H(+)
Comments:
- DNA helicases utilize the energy from ATP hydrolysis to unwind double-stranded DNA.
- Some of them unwind duplex DNA with a 3' to 5' polarity, other show 5' to 3' polarity or unwind DNA in both directions.
- Some helicases unwind DNA as well as RNA.
- May be identical with EC 3.6.4.13.
Class: Hydrolases (EC 3.-.-.-) > Acting on acid anhydrides (EC 3.6.-.-) > Acting on ATP; involved in cellular and subcellular movement (EC 3.6.4.-)
Rhea reactions: ATP + H2O = ADP + phosphate + H(+) (RHEA:13065)
Cofactors recorded on its proteins: Mg(2+) (52), Mn(2+) (34), Zn(2+) (4), a divalent metal cation (1)

Swiss-Prot proteins (265 in 118 organisms):
- Adeno-associated virus 2 (isolate Srivastava/1982) (AAV-2): Rep40 (Q89269), Rep68 (P03132)
- Aedes aegypti (Yellowfever mosquito) (Culex aegypti): pont (Q0IFL2), rept (Q16TA2)
- Aedes albopictus densovirus (isolate Boublik/1994) (AalDNV): NS1 (Q90185)
- Aedes densonucleosis virus (strain GKV 002 002) (Aedes densovirus): NS1 (P27454)
- Aleutian mink disease parvovirus (strain G) (ADV): NS1 (P24030)
- Alphamesonivirus 1 (isolate Aedes harrisoni/Cote d'Ivoire/C79/2004) (CAVV) (Cavally virus (isolate C79)): pp1ab (F8RL29)
- Anopheles gambiae (African malaria mosquito): Mcm6 (Q7Q0Q1)
- Arabidopsis thaliana (Mouse-ear cress): At2g47680 (O22243), CHR12 (F4J9M5), CHR23 (F4K128), HVT1 (F4INY4), KU70 (Q9FQ08), KU80 (Q9FQ09), MCM2 (Q9LPD9), MCM3 (Q9FL33), MCM4 (Q0WVF5), MCM5 (O80786), MCM6 (F4KAB8), MCM7 (P43299), NIH (F4IDQ6), PIE1 (Q7X9V2), RIN1 (Q9FMR9)
- Aspergillus fischeri (strain ATCC 1020 / DSM 3700 / CBS 544.65 / FGSC A1164 / JCM 1740 / NRRL 181 / WB 181) (Neosartorya fischeri): ino80 (A1CZE5)
- Aspergillus fumigatus (strain ATCC MYA-4609 / CBS 101355 / FGSC A1100 / Af293) (Neosartorya fumigata): ku80 (Q4WI96), rvb1 (Q4WPW8), rvb2 (Q4WKH9)
- Aspergillus nidulans (strain FGSC A4 / ATCC 38163 / CBS 112.46 / NRRL 194 / M139) (Emericella nidulans): ku70 (Q5AVC7), ku80 (Q5B4H8), rvb1 (Q5BBV9), rvb2 (Q5BGK3)
- Aspergillus oryzae (strain ATCC 42149 / RIB 40) (Yellow koji mold): ku70 (Q2MHH4), ku80 (Q2MHH2)
- Aspergillus sojae: ku70 (Q2MHH3), ku80 (Q2MHH1)
- Autographa californica nuclear polyhedrosis virus (AcMNPV): HELI (P24307)
- Avian infectious bronchitis virus (strain Beaudette CK) (IBV): rep (P0C6Y2)
- Avian infectious bronchitis virus (strain Beaudette) (IBV): rep (P0C6Y1)
- Avian infectious bronchitis virus (strain M41) (IBV): rep (P0C6Y3)
- Bat coronavirus 133/2005 (BtCoV) (BtCoV/133/2005): rep (P0C6W1)
- Bat coronavirus 279/2005 (BtCoV) (BtCoV/279/2005): rep (P0C6V9)
- Bat coronavirus 512/2005 (BtCoV) (BtCoV/512/2005): rep (P0C6W0)
- Bat coronavirus HKU3 (BtCoV) (SARS-like coronavirus HKU3): rep (P0C6W2)
- Bat coronavirus HKU4 (BtCoV) (BtCoV/HKU4/2004): rep (P0C6W3)
- Bat coronavirus HKU5 (BtCoV) (BtCoV/HKU5/2004): rep (P0C6W4)
- Bat coronavirus HKU9 (BtCoV) (BtCoV/HKU9): rep (P0C6W5)
- Bat coronavirus Rp3/2004 (BtCoV/Rp3/2004) (SARS-like coronavirus Rp3): rep (P0C6W6)
- Berne virus (BEV): rep (P0C6V7)
- Bombyx mori densovirus (BmDNV) (Bombyx densonucleosis virus): P05842
- Bos taurus (Bovine): DHX36 (Q05B79), ERCC6L (A6QQR4), G3BP1 (Q32LC7), MCM3 (A4FUD9), MCM5 (Q0V8B7), MCM6 (Q2KIZ8), MCM7 (Q3ZBH9), RUVBL2 (Q2TBU9)
- Bovine coronavirus (strain 98TXSF-110-ENT) (BCoV-ENT) (BCV): rep (P0C6W7)
- Bovine coronavirus (strain 98TXSF-110-LUN) (BCoV-LUN) (BCV): rep (P0C6W8)
- Bovine coronavirus (strain Mebus) (BCoV) (BCV): rep (P0C6W9)
- Bovine coronavirus (strain Quebec) (BCoV) (BCV): rep (P0C6X0)
- Bovine parvovirus 1 (BPV-1): NS1 (P07296)
- Breda virus 1 (BRV-1): rep (P0C6V8)
- Caenorhabditis briggsae: mcm-6 (Q61J08)
- Caenorhabditis elegans: mcm-4 (Q95XQ8), mcm-5 (Q21902), mcm-6 (P34647), ruvb-1 (O17607), ruvb-2 (Q9GZH2)
- Candida albicans (strain SC5314 / ATCC MYA-2876) (Yeast): RVB1 (Q5A0W7), RVB2 (Q5AGZ9)
- Candida glabrata (strain ATCC 2001 / BCRC 20586 / JCM 3761 / NBRC 0622 / NRRL Y-65 / CBS 138) (Yeast) (Nakaseomyces glabratus): RVB1 (Q6FU78), RVB2 (Q6FSF1)
- Canine parvovirus type 2 (isolate Dog/United States/CPV-N/1978) (CPV-2): NS1 (P12929)
- Chaetomium globosum (strain ATCC 6205 / CBS 148.51 / DSM 1962 / NBRC 6347 / NRRL 1970) (Soil fungus): KU70 (Q2H0I3), KU80 (Q2H6C5)
- Coccidioides immitis (strain RS) (Valley fever fungus): KU70 (Q1DU75), KU80 (Q1E6K9)
- Cryptococcus deneoformans (strain B-3501A) (Cryptococcus neoformans var. neoformans serotype D): KU70 (P0CO51), RVB1 (P0CR27), RVB2 (P0CR29)
- Cryptococcus deneoformans (strain JEC21 / ATCC MYA-565) (Cryptococcus neoformans var. neoformans serotype D): KU70 (P0CO50), RVB1 (P0CR26), RVB2 (P0CR28)
- Danio rerio (Zebrafish) (Brachydanio rerio): ercc6l (A2BGR3), ruvbl1 (Q8AWW7), ruvbl2 (P83571)
- Debaryomyces hansenii (strain ATCC 36239 / CBS 767 / BCRC 21394 / JCM 1990 / NBRC 0083 / IGC 2968) (Yeast) (Torulaspora hansenii): RBV1 (Q6BI60), RVB2 (Q6BSB8)
- Diatraea saccharalis densovirus (DsDNV): NS1 (O71153)
- Dictyostelium discoideum (Social amoeba): ku70 (Q54MA9), mcm5 (Q54CP4), mcm6 (Q86B14), rvb2 (Q54UW5)
- Drosophila melanogaster (Fruit fly): Irbp (Q23976), Mcm2 (P49735), Mcm3 (Q9XYU1), dpa (Q26454), Mcm5 (Q9VGW6), Mcm6 (Q9V461), Mcm7 (Q9XYU0), pont (Q9VH07), rept (Q9V3K3)
- Drosophila pseudoobscura pseudoobscura (Fruit fly): Mcm6 (Q29JI9), pont (Q29AK9), rept (Q29DI0)
- Eidolon helvum bat coronavirus CMR704-P12 (Ei-BatCoV_C704): rep (A0A2Z4EVM4)
- Encephalitozoon cuniculi (strain GB-M1) (Microsporidian parasite): RVB1 (Q8STP2), RVB2 (Q8SU27)
- Entamoeba histolytica (strain ATCC 30459 / HM-1:IMSS / ABRM): MCM3 (Q24849)
- Enterobacteria phage P4 (Bacteriophage P4): Alpha (P10277)
- Equine arteritis virus (strain Bucyrus) (EAV): rep (P19811)
- Eremothecium gossypii (strain ATCC 10895 / CBS 109.51 / FGSC 9923 / NRRL Y-1056) (Yeast) (Ashbya gossypii): RVB1 (Q750R1), RVB2 (Q755G5)
- Feline coronavirus (strain FIPV WSU-79/1146) (FCoV): rep (Q98VG9)
- Feline panleukopenia virus (FPV): NS1 (P06431)
- Feline panleukopenia virus (strain 193) (FPV): NS1 (P24842)
- Gallus gallus (Chicken): MCM3 (Q5ZMN2)
- Gibberella zeae (strain ATCC MYA-4620 / CBS 123657 / FGSC 9075 / NRRL 31084 / PH-1) (Wheat head blight fungus) (Fusarium graminearum): RVB1 (Q4ICA8), RVB2 (Q4I948)
- Hamster parvovirus H1: NS1 (P03133)
- Homo sapiens (Human): DHX36 (Q9H2U1), ERCC6L (Q2NKX8), G3BP1 (Q13283), MCM2 (P49736), MCM3 (P25205), MCM4 (P33991), MCM5 (P33992), MCM6 (Q14566), MCM7 (P33993), NAV2 (Q8IVL1), RUVBL1 (Q9Y265), RUVBL2 (Q9Y230)
- Human bocavirus 2 (HBoV2) (Human bocavirus type 2): NS1 (B9UYK5)
- Human bocavirus 3 (HBoV3) (Adelavirus W471): NS1 (C5IY48)
- Human bocavirus 4 (HBoV4) (Human bocavirus type 4): NS1 (C5IY43)
- Human coronavirus 229E (HCoV-229E): rep (P0C6X1)
- Human coronavirus HKU1 (isolate N1) (HCoV-HKU1): rep (P0C6X2)
- Human coronavirus HKU1 (isolate N2) (HCoV-HKU1): rep (P0C6X3)
- Human coronavirus HKU1 (isolate N5) (HCoV-HKU1): rep (P0C6X4)
- Human coronavirus NL63 (HCoV-NL63): rep (P0C6X5)
- Human coronavirus OC43 (HCoV-OC43): rep (P0C6X6)
- Human parvovirus B19 (isolate AU) (HPV B19): NS1 (P07298)
- Human parvovirus B19 (strain HV) (HPV B19): NS1 (Q9PZT1)
- Junonia coenia densovirus (isolate pBRJ/1990) (JcDNV): NS1 (Q90054)
- Kluyveromyces lactis (strain ATCC 8585 / CBS 2359 / DSM 70799 / NBRC 1267 / NRRL Y-1140 / WM37) (Yeast) (Candida sphaerica): KU70 (Q6CUB4), RVB1 (Q6CQA9), RVB2 (Q6CT29)
- Lactate dehydrogenase elevating virus (strain C) (LDV): rep (Q06502)
- Lactate dehydrogenase elevating virus (strain Plagemann) (LDV): rep (Q83017)
- Middle East respiratory syndrome-related coronavirus (isolate United Kingdom/H123990006/2012) (MERS-CoV) (Betacoronavirus England 1): rep (K9N7C7)
- Mink enteritis virus (strain Abashiri) (MEV): NS1 (P27438)
- Murine coronavirus (strain 2) (MHV-2) (Murine hepatitis virus): rep (P0C6X8)
- Murine coronavirus (strain A59) (MHV-A59) (Murine hepatitis virus): rep (P0C6X9)
- Murine coronavirus (strain JHM) (MHV-JHM) (Murine hepatitis virus): rep (P0C6Y0)
- Murine minute virus (strain MVM prototype) (MVM) (Murine minute virus (strain MVM(p))): NS1 (P03134)
- Murine minute virus (strain MVMi) (MVM) (Murine parvovirus): NS1 (P07300)
- Mus musculus (Mouse): Ercc6l (Q8BHK9), G3bp1 (P97855), Mcm2 (P97310), Mcm3 (P25206), Mcm4 (P49717), Mcm5 (P49718), Mcm6 (P97311), Mcm7 (Q61881), Nav2 (V9GX91), Ruvbl1 (P60122), Ruvbl2 (Q9WTM5)
- Mycosarcoma maydis (Corn smut fungus) (Ustilago maydis): RVB1 (Q4P112), RVB2 (Q4P6N7)
- Neurospora crassa (strain ATCC 24698 / 74-OR23-1A / CBS 708.71 / DSM 1257 / FGSC 987): mus-51 (Q7SA95), mus-52 (Q7RX73), hel-1 (Q8WZS3), hel-2 (Q873C7)
- Nitratiruptor phage NrS-1: 28 (M5AAG8)
- Orgyia pseudotsugata multicapsid polyhedrosis virus (OpMNPV): P143 (Q83950)
- Oryza sativa subsp. indica (Rice): OsI_36121 (B8BKI8), MCM3 (B8AZ99), MCM5 (B8AEH3), MCM6 (B8AZX3), MCM7 (B8BMI1)
- Oryza sativa subsp. japonica (Rice): CHR719 (Q60EX7), KU70 (Q7F1M0), KU80 (Q75IP6), MCM2 (Q2R482), MCM3 (Q0DHC4), MCM4 (Q5JKB0), MCM5 (Q6KAJ4), Os05g0235800 (Q6F353), MCM7 (Q2QNM1)
- Pacific salmon nidovirus (PsNV): rep (A0AAE6IRP8)
- Parastagonospora nodorum (strain SN15 / ATCC MYA-4574 / FGSC 10173) (Glume blotch fungus) (Phaeosphaeria nodorum): KU70 (Q0U5F2), KU80 (Q0U8L4)
- Parvovirus LuIII: NS1 (P36311)
- Pongo abelii (Sumatran orangutan) (Pongo pygmaeus abelii): G3BP1 (Q5RB87), MCM3 (Q5R8G6)
- Porcine epidemic diarrhea virus (strain CV777) (PEDV): rep (P0C6Y4)
- Porcine parvovirus (strain Kresse) (PPV): NS1 (P52502)
- Porcine parvovirus (strain NADL-2) (PPV): NS1 (P18547)
- Porcine reproductive and respiratory syndrome virus (PRRSV): A6YQT5
- Porcine reproductive and respiratory syndrome virus (isolate Pig/United States/SD 01-08/2001) (PRRSV): A0MD28
- Porcine reproductive and respiratory syndrome virus (strain 16244B) (PRRSV): rep (Q9YN02)
- Porcine reproductive and respiratory syndrome virus (strain HB-1) (PRRSV): rep (Q8B912)
- Porcine reproductive and respiratory syndrome virus (strain Lelystad) (PRRSV): rep (Q04561)
- Porcine reproductive and respiratory syndrome virus (strain VR-2332) (PRRSV): rep (Q9WJB2)
- Porcine transmissible gastroenteritis coronavirus (strain Purdue) (TGEV): rep (P0C6Y5)
- Primate bocaparvovirus 1 (strain Human bocavirus 1 type 1) (HBoV1) (Human bocavirus type 1): NS1 (D0EZM8)
- Rattus norvegicus (Rat): Dhx36 (D4A2Z8), Mcm6 (Q62724), Ruvbl1 (P60123)
- Rhipicephalus appendiculatus (Brown ear tick): ku70 (Q26228)
- Saccharomyces cerevisiae (strain ATCC 204508 / S288c) (Baker's yeast): YKU70 (P32807), YKU80 (Q04437), MCM2 (P29469), MCM3 (P24279), MCM4 (P30665), MCM5 (P29496), MCM6 (P53091), MCM7 (P38132), RVB1 (Q03940), RVB2 (Q12464), STH1 (P32597)
- Schizosaccharomyces pombe (strain 972 / ATCC 24843) (Fission yeast): pku70 (O94395), pku80 (Q9HGM8), mcm2 (P40377), mcm3 (P30666), mcm4 (P29458), mcm5 (P41389), mcm6 (P49731), mcm7 (O75001), rvb1 (Q9C0X6), rvb2 (O94692)
- Severe acute respiratory syndrome coronavirus (SARS-CoV): rep (P0C6X7)
- Severe acute respiratory syndrome coronavirus 2 (2019-nCoV) (SARS-CoV-2): rep (P0DTD1)
- Simian hemorrhagic fever virus (SHFV): rep (Q68772)
- White bream virus (isolate Blicca bjoerkna L./Germany/DF24/00) (WBV): rep (Q008X6)
- Xenopus laevis (African clawed frog): zmcm6-a (Q498J7), zmcm6-b (Q7ZY18), mcm2 (P55861), mmcm3 (P49739), zmcm3 (Q7ZXZ0), mcm4-a (Q5XK83), mcm4-b (P30664), mcm5-a (P55862), mcm5-b (Q6PCI7), mmcm6 (Q5FWY4), mcm7-a (Q91876), mcm7-b (Q7ZXB1), ruvbl1 (Q9DE26), ruvbl2 (Q9DE27)
- Xenopus tropicalis (Western clawed frog) (Silurana tropicalis): mcm2 (Q6DIH3), zmcm3 (Q28BS0), mcm4 (Q6GL41), mcm5 (Q561P5), mmcm6 (Q28CM3), zmcm6 (Q6P1V8), mcm7 (Q6NX31)
- Yarrowia lipolytica (strain CLIB 122 / E 150) (Yeast) (Candida lipolytica): KU70 (Q6CCK2), KU80 (Q6C7B9), RVB1 (Q6CB52), RVB2 (Q6C3X6)
- Zea mays (Maize): ROA1 (Q43704), ROA2 (Q9SX04), ROA3 (Q9SX03)
